# LANCL2 (LanC like glutathione S-transferase 2)

Organism: Homo sapiens
Source: CollecTRI2
Regulator class: candidate transcription cofactor
Content: signed links from curated resources and from text mining of abstracts (ExTRI2); counts in brackets are statements of an increase or a decrease

Activated targets (5):
- AKT1 (AKT serine/threonine kinase 1): ExTRI2 (2 up, 0 down); PMID 25273559
- PRKAA2 (protein kinase AMP-activated catalytic subunit alpha 2): ExTRI2; PMID 38140095
- PPARG (peroxisome proliferator activated receptor gamma): ExTRI2; PMID 21088297
- IL10 (interleukin 10): ExTRI2; PMID 27936058
- PPARGC1A (PPARG coactivator 1 alpha): ExTRI2; PMID 38140095

Repressed targets (4):
- CEBPD (CCAAT enhancer binding protein delta): ExTRI2; PMID 29880530
- IL17A (interleukin 17A): ExTRI2; PMID 34615968
- ABCB1 (ATP binding cassette subfamily B member 1): ExTRI2 (0 up, 2 down); PMID 12566319
- CEBPB (CCAAT enhancer binding protein beta): ExTRI2; PMID 29880530
